Causal activity model. Organism: Homo sapiens.

1. hormone activity, enabled by GAST [direct assay: PMID 34556863]
   input: CCKBR [PMID 34556863]
   occurs in: extracellular region [PMID 31794424]
   part of: G protein-coupled receptor signaling pathway [PMID 34556863]
   directly positively regulates (+) step 2 (CCKBR gastrin receptor activity) [direct assay: PMID 34556863]

2. gastrin receptor activity, enabled by CCKBR [direct assay: PMID 10913157]
   input: GNAI1 [PMID 34556863]
   occurs in: plasma membrane [PMID 10741470]
   part of: G protein-coupled receptor signaling pathway [PMID 34556863]
   directly positively regulates (+) step 3 (GNAI1 G protein activity) [direct assay: PMID 10913157]

3. G protein activity, enabled by GNAI1 [direct assay: PMID 16204467]
   occurs in: cytoplasmic side of plasma membrane [PMID 17635935]
   part of: adenylate cyclase-inhibiting G protein-coupled receptor signaling pathway [PMID 16204467]

Gene products: CCKBR, GAST, GNAI1

Model: Gastrin-CCKBR pair leading to GNAI1 activation (Human)